beta-cryptoxanthin + 2 reduced [2Fe-2S]-[ferredoxin] + O2 + 2 H(+) = (5R,6S)-5,6-epoxi-beta-cryptoxanthin + 2 oxidized [2Fe-2S]-[ferredoxin] + H2O
Rhea reaction RHEA:49316

Left side:
- beta-cryptoxanthin [β-cryptoxanthin]: CHEBI:10362; formula C40H56O, charge 0; SMILES CC1=C(/C=C/C(C)=C/C=C/C(C)=C/C=C/C=C(C)/C=C/C=C(C)/C=C/C2=C(C)C[C@@H](O)CC2(C)C)C(C)(C)CCC1
- O2 [dioxygen]: CHEBI:15379; formula O2, charge 0; SMILES O=O
- 2 x reduced [2Fe-2S]-[ferredoxin]: GENERIC:10001; reactive part [2Fe-2S](1+) (CHEBI:33738)
- 2 x H(+) [hydron]: CHEBI:15378; formula H, charge 1; SMILES [H+]
Right side:
- (5R,6S)-5,6-epoxi-beta-cryptoxanthin [(3S,5R,6S)-β-cryptoxanthin 5,6-epoxide]: CHEBI:91143; formula C40H56O2, charge 0; SMILES CC1=C(/C=C/C(C)=C/C=C/C(C)=C/C=C/C=C(C)/C=C/C=C(C)/C=C/[C@@]23O[C@]2(C)C[C@@H](O)CC3(C)C)C(C)(C)CCC1
- H2O [water]: CHEBI:15377; formula H2O, charge 0; SMILES O
- 2 x oxidized [2Fe-2S]-[ferredoxin]: GENERIC:10000; reactive part [2Fe-2S](2+) (CHEBI:33737)
Reaction SMILES (left to right): CC1=C(/C=C/C(C)=C/C=C/C(C)=C/C=C/C=C(C)/C=C/C=C(C)/C=C/C2=C(C)C[C@@H](O)CC2(C)C)C(C)(C)CCC1.S1[Fe]S[Fe+]1.S1[Fe]S[Fe+]1.O=O.[H+].[H+]>>CC1=C(/C=C/C(C)=C/C=C/C(C)=C/C=C/C=C(C)/C=C/C=C(C)/C=C/[C@@]23O[C@]2(C)C[C@@H](O)CC3(C)C)C(C)(C)CCC1.S1[Fe+]S[Fe+]1.S1[Fe+]S[Fe+]1.[H]O[H]
Status: approved, chemically balanced.

Enzymes curated in Swiss-Prot (1 proteins, 1 organisms):
- Capsicum annuum (Capsicum pepper): Zeaxanthin epoxidase, chloroplastic (Q96375; physiological direction left-to-right; experimental; PMID:8910532)

Literature: PMID:8910532
